Reaction: UDP + beta-D-galactosyl-(1,4)-N-acetyl-D-galactosaminyl-(1-3)-beta-D-galactosyl-1,4-D-glucosyl-(1<->1)-ceramide = UDP-alpha-D-galactose + N-acetyl-beta-D-galactosaminyl-(1-3)-beta-D-galactosyl-(1-4)-beta-D-glucosyl-(1<->1)-ceramide
Not balanced or not checked.
Compounds:
- UDP (MNXM1102128; chebi:58223), C9H11N2O12P2, charge -3, SMILES O=C1C=CN([C@@H]2O[C@H](COP(=O)([O-])OP(=O)([O-])[O-])[C@@H](O)[C@H]2O)C(=O)N1
- beta-D-galactosyl-(1,4)-N-acetyl-D-galactosaminyl-(1-3)-beta-D-galactosyl-1,4-D-glucosyl-(1<->1)-ceramide (MNXM491864; seedM:cpd23723), C45H79N2O23*, charge 0, SMILES [*]C(=O)N[C@@H](CO[C@@H]1O[C@H](CO)[C@@H](O[C@@H]2O[C@H](CO)[C@H](O)[C@H](O[C@@H]3O[C@H](CO)[C@@H](O[C@@H]4O[C@H](CO)[C@H](O)[C@H](O)[C@H]4O)[C@H](O)[C@H]3NC(C)=O)[C@H]2O)[C@H](O)[C@H]1O)[C@H](O)/C=C/CCCCCCCCCCCCC
- UDP-alpha-D-galactose (MNXM1104754; chebi:66914), C15H22N2O17P2, charge -2, SMILES O=C1C=CN([C@@H]2O[C@H](COP(=O)([O-])OP(=O)([O-])O[C@H]3O[C@H](CO)[C@H](O)[C@H](O)[C@H]3O)[C@@H](O)[C@H]2O)C(=O)N1
- N-acetyl-beta-D-galactosaminyl-(1-3)-beta-D-galactosyl-(1-4)-beta-D-glucosyl-(1<->1)-ceramide (MNXM587375; seedM:cpd23722), C39H69N2O18*, charge 0, SMILES [*]C(=O)N[C@@H](CO[C@@H]1O[C@H](CO)[C@@H](O[C@@H]2O[C@H](CO)[C@H](O)[C@H](O[C@@H]3O[C@H](CO)[C@@H](O)[C@H](O)[C@H]3NC(C)=O)[C@H]2O)[C@H](O)[C@H]1O)[C@H](O)/C=C/CCCCCCCCCCCCC

The same reaction in each source database:
- ModelSEED: UDP-galactose + N-acetyl-beta-D-galactosaminyl-(1-3)-beta-D-galactosyl-(1-4)-beta-D-glucosyl-(1&harr,1)-ceramide = UDP + beta-D-galactosyl-(1,4)-N-acetyl-D-galactosaminyl-(1-3)-beta-D-galactosyl-1,4-D-glucosyl-(1&harr,1)-ceramide

Names: lactotriaosylceramide beta-1,4-galactosyltransferase; RXN-12113.c; UDP-galactose:N-acetyl-beta-D-galactosaminyl-(1->3)-beta-D-galactosyl-(1->4)-beta-D-glucosyl-(1<->1)-ceramide beta-1,4-galactosyltransferase; beta4Gal-T4; neolactotriaosylceramide beta-1,4-galactosyltransferase
EC numbers: 2.4.1.275 (neolactotriaosylceramide beta-1,4-galactosyltransferase)
Source identifiers: ModelSEED rxn22398
MetaNetX MNXR176269
